SynGO synapse annotation of Otof
GO-CAM causal activity model. Organism: Mus musculus.
Rationale: Figure 1: Immunoelectron microscopy detection of otoferlin (OTOF) in the mature auditory inner hair cell (IHC) ribbon synapse. The greatest density of 10 nm gold particles is associated with vesicles tethered to the active zone membrane. Based on the known transmembrane topology of this protein, "integral component of ... membrane" term was selected.. Experimental description: M&M: "Electron Microscopy. Mouse cochleas were fixed as described" antibody: Authors used 3 different antibodies against OTOF throughout this study, the N14 antibody was used for EM. From supplemental M&M: "Two rabbit polyclonal antibodies and one mouse monoclonal antibody were generated against mouse otoferlin. The N14 immune serum was raised against the synthetic peptide GKTRSHKEEPQRQDEP (aa 196-211) located in the C2A-C2B interdomain, and the corresponding antibodies were affinity-purified."
Gene products: Otof

Annotated activities:
1. activity of Otof [PMID 17055430]
   occurs in: synaptic vesicle membrane (part of cochlear hair cell ribbon synapse) [PMID 17055430]